Participants:
- 4-aminobutanoate [γ-aminobutyric acid zwitterion] (inside): CHEBI:59888; formula C4H9NO2, charge 0; SMILES [NH3+]CCCC(=O)[O-]
- 4-aminobutanoate [γ-aminobutyric acid zwitterion] (outside): CHEBI:59888; formula C4H9NO2, charge 0; SMILES [NH3+]CCCC(=O)[O-]
Reaction SMILES (left to right): [NH3+]CCCC(=O)[O-]>>[NH3+]CCCC(=O)[O-]
Status: approved, transport across a membrane, chemically balanced.

Enzymes curated in Swiss-Prot (7 proteins, 5 organisms):
- Mus musculus (Mouse): Best1, Bestrophin-1 (O88870; experimental; PMID:20929730); Slc7a14, Solute carrier family 7 member 14 (Q8BXR1; physiological direction right-to-left; experimental; PMID:36640347)
- Bos taurus (Bovine): SLC7A14, Solute carrier family 7 member 14 (A0JNI9; physiological direction right-to-left; by similarity)
- Homo sapiens (Human): BEST1, Bestrophin-1 (O76090; by similarity); SLC7A14, Solute carrier family 7 member 14 (Q8TBB6; physiological direction right-to-left; by similarity)
- Macaca fascicularis (Crab-eating macaque) (Cynomolgus monkey): BEST1, Bestrophin-1 (Q6UY87; by similarity)
- Sus scrofa (Pig): BEST1, Bestrophin-1 (Q8WMR7; by similarity)

These participants make up RHEA:35035: 4-aminobutanoate(in) = 4-aminobutanoate(out)
Cross-references: Reactome R-HSA-888592.3; Reactome R-HSA-9653180.2
